# Olaparib (JAN/USAN/INN)
KEGG drug D09730
Also called: Lynparza (TN)

[Properties]
Formula: C24H23FN4O3
Exact mass: 434.1754
Mol weight: 434.46

[Efficacy]
Antineoplastic, PARP inhibitor

[Diseases]
Ovarian cancer
Ovarian cancer (BRCA mutated)
Ovarian cancer (HRD positive)
Breast cancer (BRCA mutated, HER2 negative)
Pancreatic adenocarcinoma (BRCA mutated)
Prostate cancer, castration-resistant (HRR gene mutated)
Prostate cancer, castration-resistant (BRCA mutated)

[Targets]
PARP1
PARP2

[Pathways of the targets]
Base excision repair (hsa03410)
NF-kappa B signaling pathway (hsa04064)
Apoptosis (hsa04210)
Necroptosis (hsa04217)

[Metabolism]
Enzyme: CYP3A

[Class]
Antineoplastic
DG02942  PARP inhibitor
Metabolizing enzyme substrate
DG01633  CYP3A/CYP3A4 substrate

[Classification]
Anatomical Therapeutic Chemical (ATC) classification > L ANTINEOPLASTIC AND IMMUNOMODULATING AGENTS > L01 ANTINEOPLASTIC AGENTS > L01X OTHER ANTINEOPLASTIC AGENTS > L01XK Poly (ADP-ribose) polymerase (PARP) inhibitors > L01XK01 Olaparib
USP drug classification > Antineoplastics > Molecular Target Inhibitors > Poly (ADP-ribose) Polymerase Inhibitors > Olaparib
Therapeutic category of drugs in Japan > 4  Agents affecting cellular function > 42  Antineoplastics > 429  Miscellaneous > 4291  Other Antitumors
Drug groups > Antineoplastic > DG02942  PARP inhibitor
Drug groups > Metabolizing enzyme substrate > DG01633  CYP3A/CYP3A4 substrate
Drug classes > Antineoplastic > DG02942  PARP inhibitor
Target-based classification of drugs > Enzymes > Transferases (EC2) > Pentosyltransferases > PARP1
Target-based classification of drugs > Enzymes > Transferases (EC2) > Pentosyltransferases > PARP2
New drug approvals in the USA [br08319.html] > New molecular entities and new therapeutic biological products
New drug approvals in Europe [br08329.html] > European public assessment reports (EPAR) authorised medicine
New drug approvals in Japan [br08318.html] > Drugs with new active ingredients
New drug approvals in the USA, Europe and Japan [br08328.html] > Approval dates by FDA, EMA and PMDA
Drug metabolizing enzymes and transporters [br08309.html] > Drug metabolizing enzymes
Pharmacogenomic biomarkers [br08341.html] > Somatic variations in targeted cancer therapies

[Comment]
PARP inhibition in BRCA1 and BRCA2 -mutation
Therapeutic category: 4291
ATC code: L01XK01
Product: D09730<JP/US>

[Cross-references]
CAS: 763113-22-0
PubChem: 124490470
PDB-CCD: 09L[PDBj]
LigandBox: D09730
